Possible Homo sapiens genes, matched automatically to the figure's text: UEVLD

Caption: Proposed biosynthetic pathway of anthrose. The pathway utilizes dTDP-4-keto-6-deoxy-α-d-glucose, an intermediate in rhamnose biosynthesis, and methylcrotonyl-CoA, derived from leucine catabolism. (Modified from reference .)
Paper: Characterization of the Enzymes Encoded by the Anthrose Biosynthetic Operon of Bacillus anthracis  . Shengli Dong, et al. J Bacteriol. 2010 Oct;192(19):5053-5062. PMC2944512, FIG. 1
Pathway figure: Proposed biosynthetic pathway of anthrose
